Automatic matches of the figure's words to Homo sapiens gene names (unchecked): FAS, TG, MAG, MICE, IMPACT, LEP

Caption: Schematic diagram of the mechanisms of MPs’ impacts on the liver. In this scheme, the administration of MPs is thought to disrupt lipid accumulation, adipogenesis, lipogenesis, and the lipolysis pathway in the liver. Abbreviations: PS MPs; polystyrene microplastics, PPARγ; peroxisome-proliferator activator receptor γ, C/EBPα; CCAAT/enhancer binding protein α, FAS; fatty acid synthase, aP2; adipocyte protein 2, FFAs; free fatty acids, TG; triglyceride; ATGL; adipose triglyceride lipase, DAG; diacylglycerol, HSL; hormone-sensitive lipase, MAG; monoacylglycerol, WT; wild type, Lep KO; leptin knockout
Paper: Impact of the Oral Administration of Polystyrene Microplastics on Hepatic Lipid, Glucose, and Amino Acid Metabolism in C57BL/6Korl and C57BL/6-Lepem1hwl/Korl Mice. Yujeong Roh, et al. Int J Mol Sci. 2024 May;25(9). PMC11084201, F18
Pathway figure: Mechanisms of MPs’ impacts on the liver
